Curated chemical-gene interactions, Comparative Toxicogenomics Database
Organism: Helix pomatia

The compound results in decreased activity of protein:
- GUSB (PMID 26438400)

Compound: D-Glucaric acid, 1,4-lactone (MeSH C571832)
